A lipid-related gene of Rattus norvegicus (LIPID MAPS Proteome Database).

EC Number: 2.7.1.67;
Summary: phosphorylates phosphatidylinositol (PtdIns) at the D4 position of the inositol ring; may play a role in neuronal differentiation and maturation [RGD, Feb 2006]
Catalytic Activity: ATP + 1-phosphatidyl-1D-myo-inositol = ADP + 1-phosphatidyl-1D-myo-inositol 4-phosphate
Enzyme Regulation: Inhibited by wortmannin. Increased kinase activity upon interaction with NCS1/FREQ (By similarity)
Function: Phosphorylates phosphatidylinositol (PI) in the first committed step in the production of the second messenger inositol- 1,4,5,-trisphosphate (PIP). May regulate Golgi disintegration/reorganization during mitosis, possibly via its phosphorylation. Involved in Golgi-to-plasma membrane trafficking
Similarity: Belongs to the PI3/PI4-kinase family. Type III PI4K subfamily
Similarity: Contains 1 PI3K/PI4K domain. {ECO:0000255 PROSITE- ProRule:PRU00269}.
Similarity: Contains 1 PIK helical domain. {ECO:0000255 PROSITE- ProRule:PRU00878}.
Subcellular Location: Golgi apparatus {ECO:0000269 PubMed:11526106, ECO:0000269 PubMed:19458041, ECO:0000269 PubMed:8973579}. Endomembrane system . Mitochondrion outer membrane ; Peripheral membrane protein . Rough endoplasmic reticulum membrane {ECO:0000250}; Peripheral membrane protein . Note=Found in the outer membrane of mitochondria and membranes of the rough endoplasmic reticulum. Recruited to the Golgi complex by the small GTPase ARF to stimulate the synthesis of phosphatidylinositol 4,5-bisphosphate (PIP2) on the Golgi complex (By similarity)
Subunit: Interacts with CALN1/CABP8 and CALN2/CABP7; in a calcium- dependent manner. Interacts in a calcium-independent manner with NCS1/FREQ. This binding competes with CALN1/CABP8 and CALN2/CABP7 binding. Interacts with ARF1 and ARF3 (By similarity)
Tissue Specificity: Strongly expressed in brain, kidney, lung, small intestine, uterus and adrenal gland. Weaker expression in liver, heart, skeletal muscle, thymus and testis. Not detected in spleen
KEGG pathways: Inositol phosphate metabolism; Inositol phosphate metabolism, PI=> PIP2 => Ins(1,4,5)P3 => Ins(1,3,4,5)P4; Metabolic pathways; Phosphatidylinositol signaling system
Reactome pathways: Metabolism; Metabolism of lipids and lipoproteins; Phospholipid metabolism; PI Metabolism; Synthesis of PIPs at the Golgi membrane
GO function: 1-phosphatidylinositol 4-kinase activity (IDA); ATP binding (IEA)
GO process: phosphatidylinositol biosynthetic process (IEA); phosphatidylinositol-mediated signaling (IEA); signal transduction (TAS)
GO component: cytoplasm (IDA); cytosol (IDA); endoplasmic reticulum (IEA); Golgi apparatus (IEA); mitochondrial outer membrane (IEA); plasma membrane (IDA)
Domains: Phosphatidylinositol 3-/4-kinase, catalytic domain; Phosphatidylinositol 3/4-kinase, conserved site; Phosphatidylinositol 4-kinase; Phosphatidylinositol Kinase; Phosphoinositide 3-kinase, accessory (PIK) domain; Protein kinase-like domain

The entry described above is Pi4kb, phosphatidylinositol 4-kinase, catalytic, beta (Rattus norvegicus).